conserved hypothetical protein (PA4312)

Organism: Pseudomonas aeruginosa PAO1
Location: Cytoplasmic
General function: carbohydrate metabolic process
Specific function: hydrolase activity, acting on carbon-nitrogen (but not peptide) bonds, catalytic activity

Gene Ontology
Function: hydrolase activity, acting on carbon-nitrogen (but not peptide) bonds; catalytic activity
Process: carbohydrate metabolic process